Data on one enzyme class from the literature (BRENDA)
Reaction: L-tyrosine + H2O2 = L-Dopa + H2O

Natural substrates and products:
- L-tyrosine + H2O2 -> L-dopa + H2O; Streptomyces lincolnensis, Streptomyces refuineus [Wang 2019, Neusser 1998, Connor 2011]

Substrates and products:
- no activity with L-phenylalanine; Streptomyces refuineus [Connor 2011]
- no activity with L-phenylalanine and O-methyl-L-tyrosine; Streptomyces lincolnensis [Wang 2019]
- 3-(4-hydroxylphenyl)propanoic acid + H2O2 -> 3-(3,4-hydroxyphenyl)propanoic acid + H2O; Streptomyces refuineus [Connor 2011]
- 3-chloro-L-tyrosine + H2O2 -> 3-chloro-5-hydroxyl-L-tyrosine + L-dopa + Cl- (the enzyme performs oxidative C-H bond cleavage at C5 to generate 3-chloro-5-hydroxyl-L-tyrosine and oxygenation at C3 concomitant with a carbon-fluorine bond cleavage to yield L-dopa and chloride); Streptomyces lincolnensis [Wang 2019]
- 3-fluoro-L-tyrosine + H2O2 -> 3-fluoro-5-hydroxyl-L-tyrosine + L-dopa + F- (the enzyme performs oxidative C-H bond cleavage at C5 to generate 3-fluoro-5-hydroxyl-L-tyrosine and oxygenation at C3 concomitant with a carbon-fluorine bond cleavage to yield L-dopa and fluoride); Streptomyces lincolnensis [Wang 2019]
- 3-iodo-L-tyrosine + H2O2 -> 3-iodo-5-hydroxyl-L-tyrosine + L-dopa + I- (the enzyme performs oxidative C-H bond cleavage at C5 to generate 3-iodo-5-hydroxyl-L-tyrosine and oxygenation at C3 concomitant with a carbon-fluorine bond cleavage to yield L-dopa and iodide); Streptomyces lincolnensis [Wang 2019]
- 3-nitro-L-tyrosine + H2O2 -> 3-nitro-5-hydroxyl-L-tyrosine + H2O; Streptomyces lincolnensis [Wang 2019]
- 4-cresol + H2O2 -> 4-methylcatechol + H2O; Streptomyces refuineus [Connor 2011]
- DL-tyrosine + H2O2 -> L-DOPA + H2O; Streptomyces refuineus [Connor 2011]
- tyramine + H2O2 -> dopamine + H2O; Streptomyces refuineus [Connor 2011]

Cofactors:
- heme; Streptomyces lincolnensis [Wang 2019]
- heme b; Streptomyces lincolnensis [Neusser 1998]
- heme b (required for catalysis); Streptomyces refuineus [Connor 2011]

Inhibitors (-):
- H2O2; Streptomyces lincolnensis [Neusser 1998]
- H2O2 (the enzyme becomes inactivated by hydrogen peroxide during catalysis); Streptomyces refuineus [Connor 2011]

KM:
- 0.45 mM for L-tyrosine (at pH 8.0 and 37°C); Streptomyces refuineus [Connor 2011]
- 1 mM for H2O2 (with L-tyrosine as cosubstrate, at pH 8.0 and 37°C); Streptomyces refuineus [Connor 2011]

kcat:
- 0.576 s-1 for L-tyrosine (at pH 8.0 and 37°C); Streptomyces refuineus [Connor 2011]
- 1.5 s-1 for H2O2 (with L-tyrosine as cosubstrate, at pH 8.0 and 37°C); Streptomyces refuineus [Connor 2011]

kcat/KM:
- 0.012 mM-1 s-1 for L-tyrosine (at pH 8.0 and 37°C); Streptomyces refuineus [Connor 2011]
- 0.015 mM-1 s-1 for H2O2 (with L-tyrosine as cosubstrate, at pH 8.0 and 37°C); Streptomyces refuineus [Connor 2011]

Subunits:
- x * 38000, SDS-PAGE; Streptomyces lincolnensis [Neusser 1998]
- monomer (1 * 33600, SDS-PAGE); Streptomyces refuineus [Connor 2011]
- monomer (1 * 37900, calculated from amino acid sequence); Streptomyces refuineus [Connor 2011]

Cloning:
- expressed in Escherichia coli BL21 (DE3) cells; Streptomyces lincolnensis [Neusser 1998]
- expressed in Escherichia coli BL21(DE3) cells; Streptomyces lincolnensis, Streptomyces refuineus [Wang 2019, Connor 2011]

Purification:
- Ni-affinity column chromatography and Sephadex G-25 gel filtration; Streptomyces lincolnensis [Wang 2019]
- Ni-NTA column chromatography; Streptomyces lincolnensis [Neusser 1998]
- Ni-Sepharose column chromatography or Q-Sepharose column chromatography and S-200HR gel filtration; Streptomyces refuineus [Connor 2011]

Enzyme: EC 1.11.2.6: L-tyrosine peroxygenase.
Class: Oxidoreductases > Acting on a peroxide as acceptor > Peroxygenases
Synonyms: L-tyrosine 3-hydroxylase, LmbB2, Orf13, TyrH
BRENDA pathways: (S)-reticuline biosynthesis
KEGG pathways: Biosynthesis of secondary metabolites; Isoquinoline alkaloid biosynthesis; Tyrosine metabolism
MetaCyc pathways: (S)-reticuline biosynthesis I; (S)-reticuline biosynthesis II; betacyanin biosynthesis; lincomycin A biosynthesis; sibiromycin biosynthesis
Protein:
- Streptomyces lincolnensis, Streptomyces refuineus [Wang 2019, Neusser 1998, Connor 2011]
Names used:
- L-tyrosine 3-hydroxylase; Streptomyces lincolnensis [Neusser 1998]
- LmbB2; Streptomyces lincolnensis [Wang 2019, Neusser 1998]
- Orf13; Streptomyces refuineus [Connor 2011]
- TyrH; Streptomyces lincolnensis [Wang 2019]

References:
[Wang 2019] Wang, Y.; Davis, I.; Shin, I.; Wherritt, D.J.; Griffith, W.P.; Dornevil, K.; Colabroy, K.L.; Liu, A. Biocatalytic carbon-hydrogen and carbon-fluorine bond cleavage through hydroxylation promoted by a histidyl-ligated heme enzyme (2019), ACS Catal., 9, 4764-4776 .
[Neusser 1998] Neusser, D.; Schmidt, H.; Spizek, J.; Novotna, J.; Peschke, U.; Kaschabeck, S.; Tichy, P.; Piepersberg, W. The genes ImbB1 and ImbB2 of Streptomyces lincolnensis encode enzymes involved in the conversion of L-tyrosine to propylproline during the biosynthesis of the antibiotic lincomycin A (1998), Arch. Microbiol., 169, 322-332 .
[Connor 2011] Connor, K.L.; Colabroy, K.L.; Gerratana, B. A heme peroxidase with a functional role as an L-tyrosine hydroxylase in the biosynthesis of anthramycin (2011), Biochemistry, 50, 8926-8936 .